# N-acetyllactosaminidase
EC 3.2.1.227
Class: Hydrolases > Glycosylases > Glycosidases, i.e. enzymes that hydrolyse O- and S-glycosyl compounds
Systematic name: oligosaccharide exo beta-(1,3)-N-acetyllactosamine hydrolase (non-reducing end)

Reaction:
  lacto-N-neotetraose + H2O = N-acetyllactosamine + lactose

Reactions in KEGG:
  nLc4 + H2O <=> N-Acetyllactosamine + Lactose (R13436)

Substrates:
  lacto-N-neotetraose; H2O

Products:
  N-acetyllactosamine; lactose

Comment:
  The enzyme, characterized from several bacterial species, hydrolyses the terminal N-acetyllactosamine residue (beta-D-Gal-(1->4)-D-GlcNAc) from the non-reducing end of oligosaccharides with the structure beta-D-Gal (1->4)-beta-D-GlcNAc-(1->3)-beta-D-Gal-(1->R). The enzyme also catalyses the activity of EC 3.2.1.140, lacto-N-biosidase, and is not active on oligosaccharides with a terminal GlcNAc residue.

Orthologs:
  N-acetyllactosaminidase (K27981)

History:
  EC 3.2.1.227 created 2024

References:
  Vuillemin M et al. Discovery of Lacto-N-Biosidases and a Novel N-Acetyllactosaminidase Activity in the CAZy Family GH20: Functional Diversity and Structural Insights. Chembiochem e202400710 (2024) PMID:39239753
